SynGO synapse annotation of Nefl
GO-CAM causal activity model. Organism: Mus musculus.
Rationale: Authors do not address the specific role of alpha-internexin but of neurofilaments, which are heteropolimers made up of NFL, NFM, NFH and alpha-internexin. They investigate the role of neurofilaments by creating a triple knockout mouse by knocking out alpha-internexin, NFH and NFL and address the role of these proteins in synaptic transmission. Tetanic stimulation of Schaffer-collateral pathway in slices induced LTP of fEPSPs in control but not knockout conditions, which suggest a role of these protein in synaptic transmission. Although this is not a direct confirmation of the function of alpha-internexin, the function of this protein is redundant with the function of neurofilaments.. Experimental description: From supplementary information: "Adult male or female mice of the C57BL/6J-rich strain, aged 3 - 12 months were used in all experiments"

Annotated activities:
1. activity of Nefl [field potential recording, knockout: PMID 25869803]
   part of: postsynaptic modulation of chemical synaptic transmission (occurs in Schaffer collateral - CA1 synapse) [PMID 25869803]

Gene products: Nefl